Direct effects of thyroid hormones on hepatic lipid metabolism
Direct effects of thyroid hormones on hepatic lipid metabolism. Rohit A. Sinha, et al. Nat Rev Endocrinol. 2018 May;14(5):259-269. PMC6013028, F2

Thyroid hormone stimulates cholesterol formation (mostly as VLDL) from its precursors and acetyl-CoA. Thyroid hormone increases the expression of Hmgcr and Fdps to promote hepatic cholesterol synthesis. Thyroid hormone also strongly induces the gene and protein expression of apolipoprotein A1 (Apo A1), scavenger receptor class B member 1 (SRB1) and sterol regulatory element-binding protein 2 (SREBP2), which then increase LDL receptor (LDLR) levels to increase cholesterol efflux from peripheral tissues to HDL through the reverse cholesterol transport pathway. Thyroid hormone increases HDL metabolism by stimulating cholesteryl ester transfer protein (CETP) activity. Thyroid hormone also increases expression of cholesterol 7α-hydroxylase (CYP7A1), which converts cholesterol into bile acids in the reverse cholesterol transport pathway. Thyroid hormone promotes the excretion of bile acids by directly increasing ATP-binding cassette subfamily G member 5/8 (Abcg5/Abcg8) transporter gene transcription. Additionally, thyroid hormone induces miR181d expression, which then decreases the expression of caudal-type homeobox protein 2 (CDX2) transcription factor and the Soat2 gene to inhibit cholesterol ester formation. ↑/↓ shows increase or decrease in thyroid hormone action, respectively. FFA, free fatty acid.

Possible Homo sapiens genes, matched automatically to the figure's text: HMGCR, FDPS, CYP7A1, CDX2, SOAT2, MIR181D, ABCG8, LDLR, CETP, ABCG5, LPL
